A compound

Properties:
- Sequence: (Notch1) VLLSRKRRRQ HGQLWFPEGF KVSEASKKKR REPLGEDSVG LKPLKNASDG ALMDDNQNEW GDEDLETKKF RFEEPVVLPD LDDQTDHRQW TQQHLDAADL RMSAMAPTPP QGEVDADCMD VNVRGPDGFT PLMIASCSGG GLETGNSEEE EDAPAVISDF IYQGASLHNQ TDRTGETALH LAARYSRSDA AKRLLEASAD ANIQDNMGRT PLHAAVSADA QGVFQILIRN RATDLDARMH DGTTPLILAA RLAVEGMLED LINSHADVNA VDDLGKSALH WAAAVNNVDA AVVLLKNGAN KDMQNNREET PLFLAAREGS YETAKVLLDH FANRDITDHM DRLPRDIAQE RMHHDIVRLL DEYNLVRSPQ LHGAPLGGTP TLSPPLCSPN GYLGSLKPGV QGKKVRKPSS KGLACGSKEA KDLKARRKKS QDGKGCLLDS SGMLSPVDSL ESPHGYLSDV ASPPLLPSPF QQSPSVPLNH LPGMPDTHLG IGHLNVAAKP EMAALGGGGR LAFETGPPRL SHLPVASGTS TVLGSSSGGA LNFTVGGSTS LNGQCEWLSR LQSGMVPNQY NPLRGSVAPG PLSTQAPSLQ HGMVGPLHSS LAASALSQMM SYQGLPSTRL ATQPHLVQTQ QVQPQNLQMQ QQNLQPANIQ QQQSLQPPPP PPQPHLGVSS AASGHLGRSF LSGEPSQADV QPLGPSSLAV HTILPQESPA LPTSLPSSLV PPVTAAQFLT PPSQHSYSSP VDNTPSHQLQ VPEHPFLTPS PESPDQWSSS SPHSNVSDWS EGVSSPPTSM QSQIARIPEA FK (Notch4) VLQLIRRRRR EHGALWLPPG FTRRPRTQSA PHRRRPPLGE DSIGLKALKP KAEVDEDGVV MCSGPEEGEE VGQAEETGPP STCQLWSLSG GCGALPQAAM LTPPQESEME APDLDTRGPD GVTPLMSAVC CGEVQSGTFQ GAWLGCPEPW EPLLDGGACP QAHTVGTGET PLHLAARFSR PTAARRLLEA GANPNQPDRA GRTPLHAAVA ADAREVCQLL LRSRQTAVDA RTEDGTTPLM LAARLAVEDL VEELIAAQAD VGARDKWGKT ALHWAAAVNN ARAARSLLQA GADKDAQDNR EQTPLFLAAR EGAVEVAQLL LGLGAARELR DQAGLAPADV AHQRNHWDLL TLLEGAGPPE ARHKATPGRE AGPFPRARTV SVSVPPHGGG ALPRCRTLSA GAGPRGGGAC LQARTWSVDL AARGGGAYSH CRSLSGVGAG GGPTPRGRRF SAGMRGPRPN PAIMRGRYGV AAGRGGRVST DDWPCDWVAL GACGSASNIP IPPPCLTPSP ERGSPQLDCG PPALQEMPIN QGGEGKK
- Type: Peptide
- Organism: Homo sapiens [hsa:4851 4853 4854 4855]

Pathways:
- Notch signaling pathway (map04330)

Networks:
- Human papillomavirus (HPV) (nt06166)
- NOTCH signaling (cancer) (nt06216)
- Breast cancer (nt06270)
- Prion disease (nt06465)
- NOTCH signaling (nt06511)

The compound described above: Notch intracellular domain
KEGG compound C22528
Also called: NICD

Cross-references:
- PubChem: 497619887
